Activation of cGAS-STING signaling following STING1 ubiquitination by TRIM10 (Human)
Organism: Homo sapiens
Type: Gene Ontology causal activity model
Gene products: CGAS, IRF3, STING1, TBK1, TRIM10

Steps, upstream to downstream:
1. double-stranded DNA binding, enabled by CGAS [PMID 32911482, PMID 32912999]
   occurs in: cytosol [PMID 31544964]
   part of: cGAS/STING signaling pathway [PMID 32911482, PMID 32912999]
   directly positively regulates (+) step 2 (CGAS molecular condensate scaffold activity) [PMID 32911482, PMID 32912999]
2. molecular condensate scaffold activity, enabled by CGAS [PMID 32911482, PMID 32912999]
   occurs in: cytosol [PMID 31544964]
   part of: cGAS/STING signaling pathway [PMID 32911482, PMID 32912999]
   directly positively regulates (+) step 3 (CGAS 2',3'-cyclic GMP-AMP synthase activity) [PMID 30842659, PMID 30842662]
3. 2',3'-cyclic GMP-AMP synthase activity, enabled by CGAS [PMID 32911482, PMID 32912999]
   occurs in: cytosol [PMID 31544964]
   output: 2'-3'-cGAMP(2-) [PMID 32911482]
   part of: cGAS/STING signaling pathway [PMID 32911482, PMID 32912999]
4. ubiquitin protein ligase activity, enabled by TRIM10 [PMID 36972172]
   input: STING1 [PMID 36972172]
   part of: protein K27-linked ubiquitination (part of protein K29-linked ubiquitination (part of positive regulation of cGAS/STING signaling pathway)) [PMID 36972172]
   directly positively regulates (+) step 5 (STING1 signaling adaptor activity) [PMID 41865946]
5. signaling adaptor activity, enabled by STING1 [PMID 25636800]
   input: IRF3 [PMID 25636800]; TBK1 [PMID 25636800]
   occurs in: endoplasmic reticulum-Golgi intermediate compartment membrane [PMID 32690950]
   part of: cGAS/STING signaling pathway [PMID 25636800]
   small-molecule activator (+): 2'-3'-cGAMP(2-)